EC 2.7.7.53: ATP adenylyltransferase (BRENDA) (part 1 of 2)
Reaction: ADP + ATP = phosphate + P1,P4-bis(5'-adenosyl) tetraphosphate
Class: Transferases > Transferring phosphorus-containing groups > Nucleotidyltransferases
Synonyms: 5',5'''-P1,P4-tetraphosphate phosphorylase, adenine triphosphate adenylyltransferase, adenylyltransferase, adenine triphosphate, AP-4-A phosphorylase, Ap3A/Ap4A phosphorylase, Ap4A phosphorylase, bis(5'-nucleosyl)-tetraphosphate phosphorylase (NDP-forming), diadenosine 5',5'''-P1,P4-tetraphosphate alpha,beta-phosphorylase, diadenosine 5',5'''-P1,P4-tetraphosphate alpha,beta-phosphorylase (ADP-forming), diadenosine 5',5'''-P1,P4-tetraphosphate alphabeta-phosphorylase (ADP-forming), diadenosine 5',5'''-P1,P4-tetraphosphate phosphorylase, diadenosinetetraphosphate alpha,beta-phosphorylase, diadenosinetetraphosphate alphabeta-phosphorylase, dinucleoside oligophosphate alphabeta-phosphorylase, MAV_3489, MEG_2932, Rv2613c
KEGG pathways: Purine metabolism

Protein in Mycobacterium tuberculosis: Rv2613c (P9WMK9) [Mori 2010, Mori 2011, Mori 2015, Goetz 2017]
Natural substrates and products in Mycobacterium tuberculosis: ADP + ATP -> phosphate + P1,P4-bis(5'-adenosyl)tetraphosphate [Goetz 2017]
Substrates and products in Mycobacterium tuberculosis: the enzyme shows no hydrolysis of AMP-NH2, and almost no activity with adenosine tetraphosphate, ATP, ADP-ribose, ADP-glucose, guanosine tetraphosphate, guanosine 5'-triphosphate, GDP-glucose, GDP-mannose, adenylyl imidodiphosphate, and guanylyl imidodiphosphate [Mori 2010]; P1,P3-bis(5'-adenosyl) triphosphate + phosphate -> ADP (19% activity compared to P1,P4-bis(5'-adenosyl) tetraphosphate) [Mori 2010]; P1,P4-bis(5'-adenosyl) tetraphosphate + phosphate => ATP + ADP (100% activity) [Mori 2010]; P1,P4-bis(5'-guanosyl) tetraphosphate + phosphate -> GTP + GDP (107% activity compared to P1,P4-bis(5'-adenosyl) tetraphosphate) [Mori 2010]; P1,P5-bis(5'-adenosyl) pentaphosphate + phosphate -> adenosine tetraphosphate + ADP (106% activity compared to P1,P4-bis(5'-adenosyl) tetraphosphate) [Mori 2010]; P1,P5-bis(5'-guanosyl) pentaphosphate + phosphate -> guanosine tetraphosphate + GDP (106% activity compared to P1,P4-bis(5'-adenosyl) tetraphosphate) [Mori 2010]; P1,P6-bis(5'-adenosyl) hexaphosphate + phosphate -> adenosine pentaphosphate + ADP (25% activity compared to P1,P4-bis(5'-adenosyl) tetraphosphate) [Mori 2010]; P1-(5'-adenosyl)P4-(5'-guanosyl) tetraphosphate + phosphate -> ATP + GDP (100% activity compared to P1,P4-bis(5'-adenosyl) tetraphosphate) [Mori 2010]; P1-(5'-adenosyl)P5-(5'-guanosyl) pentaphosphate + phosphate -> adenosine tetraphosphate + GDP (76% activity compared to P1,P4-bis(5'-adenosyl) tetraphosphate) [Mori 2010]; P1,P4-bis(5'-adenosyl) tetraphosphate + phosphate -> ADP + ATP [Mori 2011]; P1,P3-bis(5'-adenosyl) triphosphate + phosphate -> 2 ADP (wild-type, 19% of the rate with P1,P4-bis(5'-adenosyl) tetraphosphate, mutant A149Del 29%, respectively) [Mori 2015]; P1,P4-bis(5'-adenosyl)tetraphosphate + phosphate -> ADP + ATP [Mori 2015]; P1,P4-bis(5'-guanosyl) tetraphosphate + phosphate -> GTP + GDP (wild-type, 107% of the rate with P1,P4-bis(5'-adenosyl) tetraphosphate, mutant A149Del 53%, respectively) [Mori 2015]; P1,P5-bis(5'-adenosyl)pentaphosphate + phosphate -> ? (wild-type, 106% of the rate with P1,P4-bis(5'-adenosyl) tetraphosphate, mutant A149Del 290%, respectively) [Mori 2015]; P1,P5-bis(5'-guanosyl)pentaphosphate + phosphate -> ? (wild-type, 106% of the rate with P1,P4-bis(5'-adenosyl) tetraphosphate, mutant A149Del 95%, respectively) [Mori 2015]; P1,P6-bis(5'-adenosyl)hexaphosphate + phosphate -> ? (wild-type, 25% of the rate with P1,P4-bis(5'-adenosyl) tetraphosphate, very poor substrate for mutant A149Del, respectively) [Mori 2015]
Substrates and products in Mycobacterium tuberculosis: P1-(5'-adenosyl)P4-(5'-guanosyl) tetraphosphate + phosphate -> ATP + GDP (wild-type, 100% of the rate with P1,P4-bis(5'-adenosyl) tetraphosphate, mutant A149Del 67%, respectively) [Mori 2015]
Metals and ions in Mycobacterium tuberculosis: Ca2+ (Rv2613c requires bivalent metal ions such as Ca2+ to exert its Ap4A phosphorylase activity (64% activity in the presence of 2 mM Ca2+)) [Mori 2010]; Co2+ (Rv2613c requires bivalent metal ions such as Co2+ to exert its Ap4A phosphorylase activity (68% activity in the presence of 2 mM Co2+)) [Mori 2010]; Mg2+ (Rv2613c requires bivalent metal ions such as Mg2+ to exert its Ap4A phosphorylase activity (34% activity in the presence of 2 mM Mg2+)) [Mori 2010]; Mn2+ (Rv2613c requires bivalent metal ions such as Mn2+ to exert its Ap4A phosphorylase activity (100% activity in the presence of 2 mM Mn2+)) [Mori 2010]; Mg2+ (required) [Goetz 2017]
Inhibitors (-) in Mycobacterium tuberculosis: (11aR,13S,14R,15S,15aR)-2,3,4,5,6,7-hexahydroxy-9,17-dioxo-9,11,11a,13,14,15,15a,17-octahydrodibenzo[g,i]pyrano[3,2-b][1,5]dioxacycloundecine-13,14,15-triyl tris(3,4,5-trihydroxybenzoate) (29.96% activity remaining) [Goetz 2017]; 1,2,3,4,6-pentakis-O-(3,4,5-trihydroxybenzoyl)-beta-D-glucopyranose (35.81% activity remaining) [Goetz 2017]; 1,2,3,6-tetrakis-O-(3,4,5-trihydroxybenzoyl)-beta-D-glucopyranose (47.50% activity remaining) [Goetz 2017]; 10-(3,4-dimethoxyphenyl)-7,7-dimethyl-7,8,10,10a-tetrahydro-6H-indeno[1,2-b]quinoline-9,11-dione (24.76% activity remaining) [Goetz 2017]; 2-(4-chlorobenzene-1-sulfonyl)-3-(methylsulfanyl)-3-[3-(trifluoromethyl)anilino]propanenitrile (1.59% activity remaining) [Goetz 2017]; 2-(benzenesulfonyl)-3-(3-ethylanilino)-3-(methylsulfanyl)propanenitrile [Goetz 2017]; 2-(benzenesulfonyl)-3-(3-methoxyanilino)-3-(methylsulfanyl)propanenitrile [Goetz 2017]; 2-(benzenesulfonyl)-3-(3-methylanilino)-3-(methylsulfanyl)propanenitrile [Goetz 2017]; 2-(benzenesulfonyl)-3-(benzylsulfanyl)-3-[3-(trifluoromethyl)anilino]propanenitrile [Goetz 2017]; 2-(benzenesulfonyl)-3-(ethylsulfanyl)-3-[3-(trifluoromethyl)anilino]propanenitrile [Goetz 2017]; 2-(benzenesulfonyl)-3-(methylsulfanyl)-3-(3-nitroanilino)propanenitrile [Goetz 2017]; 2-(benzenesulfonyl)-3-(methylsulfanyl)-3-(3-propylanilino)propanenitrile [Goetz 2017]; 2-(benzenesulfonyl)-3-(methylsulfanyl)-3-[2-(trifluoromethyl)anilino]propanenitrile [Goetz 2017]; 2-(benzenesulfonyl)-3-(methylsulfanyl)-3-[3-(propan-2-yl)anilino]propanenitrile [Goetz 2017]; 2-(benzenesulfonyl)-3-(methylsulfanyl)-3-[3-(trifluoromethyl)anilino]propanenitrile (docking structure) [Goetz 2017]; 2-(benzenesulfonyl)-3-(methylsulfanyl)-3-[4-(trifluoromethyl)anilino]propanenitrile [Goetz 2017]; 2-(benzenesulfonyl)-3-(propylsulfanyl)-3-[3-(trifluoromethyl)anilino]propanenitrile [Goetz 2017]; 2-(benzenesulfonyl)-3-[(3,3-dimethylcyclohexa-1,5-dien-1-yl)amino]-3-(methylsulfanyl)propanenitrile [Goetz 2017]; 2-(benzenesulfonyl)-3-[(prop-2-en-1-yl)sulfanyl]-3-[3-(trifluoromethyl)anilino]propanenitrile [Goetz 2017]; 2-(benzenesulfonyl)-3-[(propan-2-yl)sulfanyl]-3-[3-(trifluoromethyl)anilino]propanenitrile [Goetz 2017]; 2-(benzenesulfonyl)-3-[[3,3-bis(trifluoromethyl)cyclohexa-1,5-dien-1-yl]amino]-3-(methylsulfanyl)propanenitrile [Goetz 2017]; 2-amino-3-[(E)-([2-[(4-chlorophenyl)sulfanyl]phenyl]methylidene)amino]butanedinitrile (46.29% activity remaining) [Goetz 2017]; 2-amino-4-(3,4-dimethoxyphenyl)-7-methyl-3-nitro-4H,5H-pyrano[4,3-b]pyran-5-one (48.50% activity remaining) [Goetz 2017]
Inhibitors (-) in Mycobacterium tuberculosis: 2-amino-5-(4-ethoxyphenyl)-5,11-dihydro-3H-indeno[2',1':5,6]pyrido[2,3-d]pyrimidine-4,6-dione (48.87% activity remaining) [Goetz 2017]; 2-ethoxyethyl 4-(3-bromo-4-methoxyphenyl)-2,7,7-trimethyl-5-oxo-1,4,5,6,7,8-hexahydroquinoline-3-carboxylate (31.80% activity remaining) [Goetz 2017]; 2-iodo-5-[(4-methylphenyl)methyl]pyridin-3-ol (29.63% activity remaining) [Goetz 2017]; 2-[(2-[[2-(3-fluoro-4-nitroanilino)-2-oxoethyl]sulfanyl]-1,3-benzothiazol-6-yl)carbamoyl]benzoic acid (43.56% activity remaining) [Goetz 2017]; 2-[[6-amino-4-(2-chlorophenyl)-3,5-dicyanopyridin-2-yl]sulfanyl]-N-benzylacetamide (42.76% activity remaining) [Goetz 2017]; 3-(3-chloro-4-hydroxy-5-methoxyphenyl)-2,3,6,7,8,9-hexahydro-5H-[1]benzothieno[2,3-d][1,3]thiazolo[3,2-a]pyrimidin-5-one (43.92% activity remaining) [Goetz 2017]; 3-anilino-2-(4-chlorobenzene-1-sulfonyl)-3-(methylsulfanyl)propanenitrile [Goetz 2017]; 3-anilino-2-(benzenesulfonyl)-3-(methylsulfanyl)propanenitrile [Goetz 2017]; 3-[[2-(benzenesulfonyl)-2-cyano-1-(methylsulfanyl)ethyl]amino]benzonitrile [Goetz 2017]; 4-([[9-(3,4-dimethoxyphenyl)-8-oxo-4,5,6,7,8,9-hexahydro[1,2,4]triazolo[5,1-b]quinazolin-2-yl]sulfanyl]methyl)benzoic acid (33.53% activity remaining) [Goetz 2017]; 5,5',6,6',8,8'-hexahydroxy-2,2'-dimethyl-2,2',3,3'-tetrahydro-4H,4'H-[9,9'-binaphtho[2,3-b]pyran]-4,4'-dione (no activity remaining) [Goetz 2017]; 5-(2,4-dichlorophenyl)-2-methyl-2,3,5,6-tetrahydro-4H-pyrano[2,3-a][4,7]phenanthrolin-4-one (42.23% activity remaining) [Goetz 2017]; 7-(4-chlorophenyl)-1,7-dimethyl-N-[2-(morpholin-4-yl)ethyl]-9-oxo-8,9-dihydro-7H-furo[3,2-f][1]benzopyran-2-carboxamide (32.08% activity remaining) [Goetz 2017]; 7-(4-fluorophenyl)-1,7-dimethyl-9-oxo-N-propyl-8,9-dihydro-7H-furo[3,2-f][1]benzopyran-2-carboxamide (48.72% activity remaining) [Goetz 2017]; 7-(4-fluorophenyl)-1,7-dimethyl-N-[3-(morpholin-4-yl)propyl]-9-oxo-8,9-dihydro-7H-furo[3,2-f][1]benzopyran-2-carboxamide (47.73% activity remaining) [Goetz 2017]; ethyl 4-[2,5-bis(sulfanylidene)-4,5-dihydro[1,3]thiazolo[4',5':4,5]pyrimido[1,6-a]benzimidazol-3(2H)-yl]benzoate (42.80% activity remaining) [Goetz 2017]; methyl 3-[[2-(benzenesulfonyl)-2-cyano-1-(methylsulfanyl)ethyl]amino]benzoate [Goetz 2017]; methylsulfanylacrylonitril [Goetz 2017]; inhibitor library screening, cytotoxicity analysis, overview [Goetz 2017]; [(5E)-5-[[2-(4-carbamoylpiperidin-1-yl)-9-methyl-4-oxo-4H-pyrido[1,2-a]pyrimidin-3-yl]methylidene]-4-oxo-2-sulfanylidene-1,3-thiazolidin-3-yl]acetic acid (28.09% activity remaining) [Goetz 2017]
IC50 in Mycobacterium tuberculosis: 0.00012 mM for 2-(benzenesulfonyl)-3-(methylsulfanyl)-3-[3-(trifluoromethyl)anilino]propanenitrile (pH 8.0, 25°C) [Goetz 2017]; 0.00047 mM for 2-(benzenesulfonyl)-3-(propylsulfanyl)-3-[3-(trifluoromethyl)anilino]propanenitrile (pH 8.0, 25°C) [Goetz 2017]; 0.00057 mM for 2-(benzenesulfonyl)-3-(3-ethylanilino)-3-(methylsulfanyl)propanenitrile (pH 8.0, 25°C) [Goetz 2017]; 0.0008 mM for 2-(benzenesulfonyl)-3-(benzylsulfanyl)-3-[3-(trifluoromethyl)anilino]propanenitrile (pH 8.0, 25°C) [Goetz 2017]; 0.00094 mM for 2-(benzenesulfonyl)-3-[(propan-2-yl)sulfanyl]-3-[3-(trifluoromethyl)anilino]propanenitrile (pH 8.0, 25°C) [Goetz 2017]; 0.00096 mM for 2-(benzenesulfonyl)-3-(methylsulfanyl)-3-(3-propylanilino)propanenitrile (pH 8.0, 25°C) [Goetz 2017]; 0.0013 mM for 2-(benzenesulfonyl)-3-(methylsulfanyl)-3-(3-nitroanilino)propanenitrile (pH 8.0, 25°C) [Goetz 2017]; 0.00147 mM for 2-(benzenesulfonyl)-3-[(prop-2-en-1-yl)sulfanyl]-3-[3-(trifluoromethyl)anilino]propanenitrile (pH 8.0, 25°C) [Goetz 2017]; 0.00177 mM for 2-(benzenesulfonyl)-3-(methylsulfanyl)-3-[3-(propan-2-yl)anilino]propanenitrile (pH 8.0, 25°C) [Goetz 2017]; 0.00182 mM for 2-(benzenesulfonyl)-3-(ethylsulfanyl)-3-[3-(trifluoromethyl)anilino]propanenitrile (pH 8.0, 25°C) [Goetz 2017]; 0.00251 mM for 3-[[2-(benzenesulfonyl)-2-cyano-1-(methylsulfanyl)ethyl]amino]benzonitrile (pH 8.0, 25°C) [Goetz 2017]; 0.00462 mM for 2-(benzenesulfonyl)-3-(3-methylanilino)-3-(methylsulfanyl)propanenitrile (pH 8.0, 25°C) [Goetz 2017]; 0.0113 mM for 2-(benzenesulfonyl)-3-(3-methoxyanilino)-3-(methylsulfanyl)propanenitrile (pH 8.0, 25°C) [Goetz 2017]; 0.0163 mM for 2-(benzenesulfonyl)-3-(methylsulfanyl)-3-[4-(trifluoromethyl)anilino]propanenitrile (pH 8.0, 25°C) [Goetz 2017]; 0.02 mM for 2-(4-chlorobenzene-1-sulfonyl)-3-(methylsulfanyl)-3-[3-(trifluoromethyl)anilino]propanenitrile (pH 8.0, 25°C) [Goetz 2017]; 0.0218 mM for methyl 3-[[2-(benzenesulfonyl)-2-cyano-1-(methylsulfanyl)ethyl]amino]benzoate (pH 8.0, 25°C) [Goetz 2017]; 0.03 mM for 3-anilino-2-(benzenesulfonyl)-3-(methylsulfanyl)propanenitrile (pH 8.0, 25°C) [Goetz 2017]; 0.1 mM for 3-anilino-2-(4-chlorobenzene-1-sulfonyl)-3-(methylsulfanyl)propanenitrile (pH 8.0, 25°C) [Goetz 2017]; 0.1 mM for 2-(benzenesulfonyl)-3-(methylsulfanyl)-3-[2-(trifluoromethyl)anilino]propanenitrile (pH 8.0, 25°C) [Goetz 2017]; 0.1 mM for 2-(benzenesulfonyl)-3-[[3,3-bis(trifluoromethyl)cyclohexa-1,5-dien-1-yl]amino]-3-(methylsulfanyl)propanenitrile (pH 8.0, 25°C) [Goetz 2017]
IC50 in Mycobacterium tuberculosis: 0.1 mM for 2-(benzenesulfonyl)-3-[(3,3-dimethylcyclohexa-1,5-dien-1-yl)amino]-3-(methylsulfanyl)propanenitrile (pH 8.0, 25°C) [Goetz 2017]
KM in Mycobacterium tuberculosis: 0.1 mM for P1,P4-bis(5'-adenosyl) tetraphosphate (in 50 mM HEPES-Na (pH 7.6), 1 mM MnCl2, at 37°C) [Mori 2010]; 0.94 mM for phosphate (in 50 mM HEPES-Na (pH 7.6), 1 mM MnCl2, at 37°C) [Mori 2010]; 0.07 mM for P1,P4-bis(5'-adenosyl) tetraphosphate (mutant S147A, pH 7.6, 37°C) [Mori 2011]; 0.08 mM for P1,P4-bis(5'-adenosyl) tetraphosphate (mutant G146Q, pH 7.6, 37°C) [Mori 2011]; 0.08 mM for P1,P4-bis(5'-adenosyl) tetraphosphate (mutant G146S, pH 7.6, 37°C) [Mori 2011]; 0.1 mM for P1,P4-bis(5'-adenosyl) tetraphosphate (wild-type, pH 7.6, 37°C) [Mori 2011]; 0.11 mM for P1,P4-bis(5'-adenosyl) tetraphosphate (mutant S147T, pH 7.6, 37°C) [Mori 2011]
kcat in Mycobacterium tuberculosis: 0.48 s-1 for P1,P4-bis(5'-adenosyl) tetraphosphate (mutant S147A, pH 7.6, 37°C) [Mori 2011]; 1.38 s-1 for P1,P4-bis(5'-adenosyl) tetraphosphate (mutant G146Q, pH 7.6, 37°C) [Mori 2011]; 1.49 s-1 for P1,P4-bis(5'-adenosyl) tetraphosphate (mutant S147T, pH 7.6, 37°C) [Mori 2011]; 1.99 s-1 for P1,P4-bis(5'-adenosyl) tetraphosphate (mutant G146S, pH 7.6, 37°C) [Mori 2011]; 8.48 s-1 for P1,P4-bis(5'-adenosyl) tetraphosphate (wild-type, pH 7.6, 37°C) [Mori 2011]
kcat/KM in Mycobacterium tuberculosis: 6.9 mM-1 s-1 for P1,P4-bis(5'-adenosyl) tetraphosphate (mutant S147A, pH 7.6, 37°C) [Mori 2011]; 13.6 mM-1 s-1 for P1,P4-bis(5'-adenosyl) tetraphosphate (mutant S147T, pH 7.6, 37°C) [Mori 2011]; 17.25 mM-1 s-1 for P1,P4-bis(5'-adenosyl) tetraphosphate (mutant G146Q, pH 7.6, 37°C) [Mori 2011]; 24.88 mM-1 s-1 for P1,P4-bis(5'-adenosyl) tetraphosphate (mutant G146S, pH 7.6, 37°C) [Mori 2011]; 84.8 mM-1 s-1 for P1,P4-bis(5'-adenosyl) tetraphosphate (wild-type, pH 7.6, 37°C) [Mori 2011]
Specific activity in Mycobacterium tuberculosis: 3.01 µmol/min/mg (crude enzyme, using P1,P4-bis(5'-adenosyl) tetraphosphate as substrate, in 50 mM HEPES-Na (pH 7.6), 1 mM MnCl2, at 37°C) [Mori 2010]; 10.84 µmol/min/mg (after 3.6fold purification, using P1,P4-bis(5'-adenosyl) tetraphosphate as substrate, in 50 mM HEPES-Na (pH 7.6), 1 mM MnCl2, at 37°C) [Mori 2010]
Function in Mycobacterium tuberculosis: analysis of the binding of product Ap4A in the active site of the enzyme and docking studies with the crystal structure of Rv2613c (PDB ID 3ANO). Docking model. Active site histidine residues are His151, His153, and His155 [Goetz 2017]
Variants in Mycobacterium tuberculosis: G146Q (about 20% of wild-type activity) [Mori 2011]; G146S (about 30% of wild-type activity) [Mori 2011]; N139A (complete loss of activity) [Mori 2011]; N139Q (complete loss of activity) [Mori 2011]; N139Q/S147T (complete loss of activity) [Mori 2011]; S147A (about 8% of wild-type activity) [Mori 2011]; S147T (about 15% of wild-type activity) [Mori 2011]; W160A (complete loss of activity) [Mori 2011]; A149Del (an Ala149 deletion mutant displays substrate specificity for diadenosine 5',5'''-P1,P5-pentaphosphate and is inactive on Ap4A and other substrates utilized by the wild-type enzyme) [Mori 2015]
Subunits in Mycobacterium tuberculosis: homotetramer (4 * 24683, MALDI-TOF mass spectrometry) [Mori 2010]
Molecular weight in Mycobacterium tuberculosis: 24683 Da (4 * 24683, MALDI-TOF mass spectrometry) [Mori 2010]; 100000 Da (gel filtration) [Mori 2010]
pH optimum in Mycobacterium tuberculosis: 8 [Mori 2010]; 8 (assay at) [Goetz 2017]
pH range in Mycobacterium tuberculosis: 7.4-10 [Mori 2010]
Temperature optimum in Mycobacterium tuberculosis: 30 °C [Mori 2010]; 25 °C (assay at) [Goetz 2017]
Thermal stability in Mycobacterium tuberculosis: 65 °C (the activity completely disappears after treatment at 65°C for 10 min) [Mori 2010]
Crystal structure in Mycobacterium tuberculosis: crystal structure at 1.89 A resolution by using single-wavelength anomalous dispersion. Asn139, Gly146, and Ser147 are important active-site residues, Asn139 has a critical role in catalysis. The position of Gly146 might influence the phosphorylase activity. The tetrameric structure and the presence of Trp160 might be essential for the formation of the Ap4A binding site [Mori 2011]
Cloning in Mycobacterium tuberculosis: expressed in Escherichia coli BL21(DE3)pLysS cells [Mori 2010]; expression in Escherichia coli [Mori 2011]
Purification in Mycobacterium tuberculosis: HisTrap HP column chromatography and Sephacryl S-200 gel filtration [Mori 2010]
Names used in Mycobacterium tuberculosis: diadenosine 5',5'''-P1,P4-tetraphosphate phosphorylase [Mori 2010]; Rv2613c (the enzyme has Ap4A phosphorylase activity rather than Ap4A hydrolase activity) [Mori 2010]; 5',5'''-P1,P4-tetraphosphate phosphorylase [Mori 2011]; AP-4-A phosphorylase [Mori 2015]; Ap4A phosphorylase [Mori 2015]; Rv2613c [Goetz 2017]

Protein in Saccharomyces cerevisiae: studied in [Guranowski 1987, Guranowski 1985, Brevet 1987, Avila 1990, Guranowski 1986]; 2 isoforms APA1 and APA2 [Booth 1995]
Natural substrates and products in Saccharomyces cerevisiae: P1,P4-bis(5'-adenosyl) tetraphosphate + phosphate -> ? (involved in catabolism of dinucleoside polyphosphates) [Brevet 1987]
Substrates and products in Saccharomyces cerevisiae: no substrates are phosphonate analogs of Ap4A [Guranowski 1987]; P1,P4-bis(5'-adenosyl) tetraphosphate + phosphate <=> ADP + ATP (i.e. Ap4A or AppppA, substrate specificity) [Guranowski 1987]; P1,P4-bis(5'-adenosyl) tetraphosphate with CH2-bridge between P3 and P4 + phosphate -> ? (i.e. ApppCH2pA, methylene group substituting the oxygen) [Guranowski 1987]; no substrates are 3'-adenosyltetraphosphate, poly(A), 3',5'-cAMP, NADP+, P1-bis(5'-adenosyl) monophosphate Ap2A, thymidine 5'-monophosphate-p-nitrophenylester [Guranowski 1985]; no activity with sulfate [Guranowski 1985]; no substrates are ADP, ATP, NAD+ [Guranowski 1985]; P1,P3-bis(5'-adenosyl) triphosphate + phosphate -> ADP (no activity with) [Guranowski 1985]; P1,P4-bis(5'-adenosyl) tetraphosphate + arsenate -> ? (arsenolysis, at about 80% the rate of phosphorolysis) [Guranowski 1985]; P1,P4-bis(5'-adenosyl) tetraphosphate + phosphate -> ADP + ATP [Guranowski 1985, Brevet 1987, Avila 1990, Guranowski 1986]; P1,P4-bis(5'-guanosyl) tetraphosphate + phosphate -> GDP + GTP (arsenate can replace phosphate) [Guranowski 1985]; P1,P4-bis(5'-guanosyl) tetraphosphate + phosphate -> GDP + GTP (i.e. GP4G) [Guranowski 1985]; P1,P5-bis(5'-adenosyl) pentaphosphate + phosphate -> ADP + p4A (arsenate can replace phosphate) [Guranowski 1985]; P1,P5-bis(5'-adenosyl) pentaphosphate + phosphate -> ADP + p4A (i.e. AP5A) [Guranowski 1985]; ADP + ATP <=> P1,P4-bis(5'-adenosyl) tetraphosphate + phosphate [Brevet 1987]; NTP + N'DP -> P1,P4-bis(5'-nucleosyl) tetraphosphate' + phosphate (asymmetric catalytic site: synthesis of Ap4G or Ap4C is much faster from ATP plus CDP or GDP than from CTP or GTP plus ADP; product: N is A or G, N' is A, C, G, U or dA) [Brevet 1987]; NTP + N'DP -> P1,P4-bis(5'-nucleosyl) tetraphosphate' + phosphate (N is A or G, not C, U or dA, and N' is A, C, G, U or dA; product: N is A or G, N' is A, C, G, U or dA) [Brevet 1987]; P1(5'-adenosyl)-P4(5'-cytosyl) tetraphosphate + phosphate -> CDP + ATP (product: not CTP + ADP) [Brevet 1987]; P1(5'-adenosyl)-P4(5'-guanosyl) tetraphosphate + phosphate <=> GDP + ATP [Brevet 1987]; P1,P2-bis(5'-adenosyl) diphosphate + phosphate -> ? (i.e. AP2A) [Avila 1990]; P1,P3-bis(5'-adenosyl) triphosphate + phosphate -> ADP (i.e. AP3A) [Avila 1990]; broad substrate specificity [Guranowski 1986]; NDP + arsenate -> NMP + phosphate + ? [Guranowski 1986]; NDP + phosphate <=> phosphate + NDP (exchange reaction between beta-phosphate of NDP and phosphate from the medium) [Guranowski 1986]
Substrates and products in Saccharomyces cerevisiae: ADP + phosphate <=> phosphate + ADP (90% activity due to isoform I) [Booth 1995]; ADP + phosphate <=> phosphate + ADP (ADP/phosphate exchange reaction) [Booth 1995]; NDP + phosphate <=> phosphate + NDP (enzyme performs the exchange reaction also with polyphosphates) [Booth 1995]; NDP + phosphate <=> phosphate + NDP (90% activity due to isoform I) [Booth 1995]; NDP + polyphosphate <=> polyphosphate + NDP (exchange reaction) [Booth 1995]; P1,P4-bis(5'-adenosyl) tetraphosphate + arsenate => ? (irreversible formation of reaction intermediate AMP-enzyme, unstable) [Booth 1995]; P1,P4-bis(5'-adenosyl) tetraphosphate + phosphate <=> ADP + ATP (AMP-enzyme intermediate) [Booth 1995]
Metals and ions in Saccharomyces cerevisiae: Ca2+ (less effective than Mg2+) [Guranowski 1985]; Ca2+ (requirement, less effective than Mn2+) [Guranowski 1985]; Cd2+ (slight activation) [Guranowski 1985]; Co2+ (activation, less effective than Mn2+ or Ca2+ or Mg2+) [Guranowski 1985]; divalent metal cations (requirement) [Guranowski 1985]; Mg2+ (required) [Guranowski 1985]; Mn2+ (required) [Guranowski 1985]; no activation by Ni2+ [Guranowski 1985, Brevet 1987]; Zn2+ (no effect) [Guranowski 1985]; Ca2+ (as good as Mn2+) [Brevet 1987]; Co2+ (slight activation of P1,P4-bis(5'-adenosyl) tetraphosphate-synthesis) [Brevet 1987]; Mg2+ (less effective than Mn2+ or Ca2+) [Brevet 1987]; Mg2+ (activation, P1,P4-bis(5'-adenosyl) tetraphosphate-synthesis) [Brevet 1987]; Mn2+ (requirement, Ap4A-synthesis) [Brevet 1987]; Cu2+ [Brevet 1987]; Zn2+ (slight activation of P1,P4-bis(5'-adenosyl) tetraphosphate-synthesis) [Brevet 1987]; Mn2+ (not NDP-arsenolysis or NDP/phosphate-exchange reaction) [Guranowski 1986]; no divalent metal cation requirement for NDP-arsenolysis or NDP/phosphate-exchange reaction [Guranowski 1986]; Mg2+ (inhibitory in presence of phosphate for ADP/phosphate exchange reaction) [Booth 1995]
Inhibitors (-) in Saccharomyces cerevisiae: dithioerythritol [Guranowski 1985]; iodoacetate [Guranowski 1985]; N-ethylmaleimide [Guranowski 1985]; p-hydroxymercuribenzoate [Guranowski 1985]; EDTA [Brevet 1987]; AMP (ADP/phosphate-exchange) [Guranowski 1986, Booth 1995]; Ap3A (ADP/phosphate-exchange) [Guranowski 1986]; Ca2+ (weak, NDP-arsenolysis or NDP/phosphate-exchange reaction) [Guranowski 1986]; Cd2+ (only NDP-arsenolysis or NDP/phosphate-exchange reaction) [Guranowski 1986]; Co2+ (weak, NDP-arsenolysis or NDP/phosphate-exchange reaction) [Guranowski 1986]; Mg2+ (only NDP-arsenolysis or NDP/phosphate-exchange reaction) [Guranowski 1986]; Mn2+ (weak, NDP-arsenolysis or NDP/phosphate-exchange reaction) [Guranowski 1986]; P1,P4-bis(5'-adenosyl) tetraphosphate (ADP/phosphate-exchange) [Guranowski 1986, Booth 1995]; Mg2+ (inhibitory in presence of phosphate for ADP/phosphate exchange reaction) [Booth 1995]
KM in Saccharomyces cerevisiae: 0.06 mM for P1,P4-bis(5'-adenosyl) tetraphosphate (pH 8.2, 37°C) [Guranowski 1985]; 1 mM for phosphate (pH 8.2, 37°C) [Guranowski 1985]; 3 mM for arsenate (pH 8.2, 37°C) [Guranowski 1985]; 0.31 mM for ADP (pH 5.9, 37°C) [Brevet 1987]; 5.7 mM for ATP (pH 5.9, 37°C) [Brevet 1987]; exchange reaction with ADP and analogues [Guranowski 1986]; 0.7 mM for ADP (ADP/phosphate-exchange, pH 7.0, 37°C) [Guranowski 1986]; 0.7 mM for GDP (ADP/phosphate-exchange, pH 7.0, 37°C) [Guranowski 1986]; 2 mM for phosphate (ADP/phosphate-exchange, pH 7.0, 37°C) [Guranowski 1986]
kcat in Saccharomyces cerevisiae: 96 s-1 for ADP (ADP/phosphate-exchange, pH 7.0, 37°C) [Guranowski 1986]
Specific activity in Saccharomyces cerevisiae: 55 µmol/min/mg (purified enzyme) [Guranowski 1985]; 18.8 µmol/min/mg (purified enzyme) [Avila 1990]
Subunits in Saccharomyces cerevisiae: monomer (1 * 40000, SDS-PAGE) [Guranowski 1985, Booth 1995]
Molecular weight in Saccharomyces cerevisiae: 40000 Da (gel filtration) [Guranowski 1985]; 40000 Da (1 * 40000, SDS-PAGE) [Booth 1995]
pH optimum in Saccharomyces cerevisiae: 8 (P1,P4-bis(5'-adenosyl) tetraphosphate-phosphorolysis) [Guranowski 1985, Brevet 1987]; 5.9 (P1,P4-bis(5'-adenosyl) tetraphosphate-synthesis) [Brevet 1987]; pH-dependence of NDP/phosphate-exchange reaction [Guranowski 1986]; 6.5 (UDP + phosphate, NDP/phosphate-exchange, ADP, GDP or CDP + arsenate, NDP-arsenolysis) [Guranowski 1986]; 7 (ADP or CDP + phosphate, NDP/phosphate-exchange) [Guranowski 1986]; 8 (GDP + phosphate, NDP/phosphate-exchange) [Guranowski 1986]
pH range in Saccharomyces cerevisiae: 6.5-9 (about half-maximal activity at pH 6.5 and pH 9.0, P1,P4-bis(5'-adenosyl) tetraphosphate-phosphorolysis) [Guranowski 1985]
Temperature optimum in Saccharomyces cerevisiae: 37 °C (assay at) [Guranowski 1985, Brevet 1987, Avila 1990, Guranowski 1986]
Stability in Saccharomyces cerevisiae: glycerol, 10%, stabilizes [Guranowski 1985, Guranowski 1986]; most stable in Tris or phosphate buffered saline, 20 mM potassium phosphate, pH 6.8, NaCl-solution or 0.2 M glycine plus 0.1 mM EGTA, pH 2.7 [Avila 1990]; dithioerythritol stabilizes [Guranowski 1986]
Names used in Saccharomyces cerevisiae: Ap4A phosphorylase [Booth 1995]; diadenosine 5',5'''-P1,P4-tetraphosphate alpha,beta-phosphorylase [Booth 1995]

Protein in Tetradesmus obliquus: green alga [McLennan 1994]
Substrates and products in Tetradesmus obliquus: ADP + arsenate -> AMP + phosphate + ? [McLennan 1994]; ADP + ATP <=> P1,P4-bis(5'-adenosyl) tetraphosphate + phosphate [McLennan 1994]; ADP + phosphate <=> phosphate + ADP (ADP/phosphate exchange reaction) [McLennan 1994]; no substrates are AMP, p-nitrophenylthymidine 5'-triphosphate, bis-p-nitrophenyl phosphate [McLennan 1994]; no activity with sulfate [McLennan 1994]; no substrates are ADP, ATP, NAD+ [McLennan 1994]; P1,P3-bis(5'-adenosyl) triphosphate + phosphate -> ADP (no activity with) [McLennan 1994]; P1,P4-bis(5'-adenosyl) tetraphosphate + arsenate -> ? [McLennan 1994]; P1,P4-bis(5'-adenosyl) tetraphosphate + chromate <=> ? [McLennan 1994]; P1,P4-bis(5'-adenosyl) tetraphosphate + molybdate <=> ? [McLennan 1994]; P1,P4-bis(5'-adenosyl) tetraphosphate + phosphate <=> ADP + ATP [McLennan 1994]; P1,P4-bis(5'-adenosyl) tetraphosphate + tungstate <=> ? [McLennan 1994]; P1,P4-bis(5'-adenosyl) tetraphosphate + vanadate <=> ? [McLennan 1994]
Metals and ions in Tetradesmus obliquus: Ca2+ (less effective than Mg2+) [McLennan 1994]; Ca2+ (as good as Mn2+) [McLennan 1994]; Ca2+ (less effective than Co2+) [McLennan 1994]; Cd2+ (slight activation) [McLennan 1994]; Co2+ (activation, less effective than Mn2+ or Ca2+ or Mg2+) [McLennan 1994]; divalent metal cations (requirement) [McLennan 1994]; Mg2+ [McLennan 1994]; Mn2+ (10 mM) [McLennan 1994]; Mn2+ (less effective than Mg2+ or Co2+) [McLennan 1994]; Zn2+ (slight activation) [McLennan 1994]
Inhibitors (-) in Tetradesmus obliquus: no inhibition by F- or adenosine 5'-tetraphosphate [McLennan 1994]
KM in Tetradesmus obliquus: 0.0053 mM for P1,P4-bis(5'-adenosyl) tetraphosphate (P1,P4-bis(5'-adenosyl) tetraphosphate-phosphorolysis, pH 8.0, 25°C) [McLennan 1994]; 0.07 mM for vanadate (P1,P4-bis(5'-adenosyl) tetraphosphate-phosphorolysis, pH 8.0, 25°C) [McLennan 1994]; 0.13 mM for arsenate (P1,P4-bis(5'-adenosyl) tetraphosphate-arsenolysis, pH 7.4, 25°C) [McLennan 1994]; 0.16 mM for phosphate (P1,P4-bis(5'-adenosyl) tetraphosphate-phosphorolysis, pH 8.0, 25°C) [McLennan 1994]; 0.45 mM for molybdate (P1,P4-bis(5'-adenosyl) tetraphosphate-phosphorolysis, pH 8.0, 25°C) [McLennan 1994]; 0.52 mM for chromate (P1,P4-bis(5'-adenosyl) tetraphosphate-phosphorolysis, pH 8.0, 25°C) [McLennan 1994]; 1.75 mM for tungstate (P1,P4-bis(5'-adenosyl) tetraphosphate-phosphorolysis, pH 8.0, 25°C) [McLennan 1994]
Specific activity in Tetradesmus obliquus: 0.00065 µmol/min/mg (crude cell extract, P1,P4-bis(5'-adenosyl) tetraphosphate-phosphorolysis) [McLennan 1994]; 1.96 µmol/min/mg (purified enzyme, P1,P4-bis(5'-adenosyl) tetraphosphate-phosphorolysis) [McLennan 1994]
Subunits in Tetradesmus obliquus: monomer (1 * 46000, SDS-PAGE) [McLennan 1994]
Molecular weight in Tetradesmus obliquus: 46000 Da (1 * 46000, SDS-PAGE) [McLennan 1994]; 46000-48000 Da (gel filtration) [McLennan 1994]
pH optimum in Tetradesmus obliquus: 5.3 (P1,P4-bis(5'-adenosyl) tetraphosphate-synthesis assay at) [McLennan 1994]; 7.5-9.5 [McLennan 1994]; 8 (assay at) [McLennan 1994]
pH range in Tetradesmus obliquus: 6.5-9.8 (about 20% of maximal activity at pH 6.5 and about 80% of maximal activity at pH 9.8) [McLennan 1994]
Temperature optimum in Tetradesmus obliquus: 25 °C (assay at, P1,P4-bis(5'-adenosyl) tetraphosphate-phosphorolysis) [McLennan 1994]; 30 °C (P1,P4-bis(5'-adenosyl) tetraphosphate-synthesis assay at) [McLennan 1994]
Storage in Tetradesmus obliquus: -20°C, 30 mM HEPES/KOH buffer, pH 7.8, 50% glycerol, stable [McLennan 1994]
Purification in Tetradesmus obliquus: P1,P4-bis(5'-adenosyl) tetraphosphate-synthesis: 2600fold, P1,P4-bis(5'-adenosyl) tetraphosphate-phosphorolysis: 8531fold [McLennan 1994]
Names used in Tetradesmus obliquus: Ap4A phosphorylase [McLennan 1994]

References:
[McLennan 1994] McLennan, A.G.; Mayers, E.; Hankin, S.; Thorne, N.M.; Prescott, M.; Powls, R. The green alga Scenedesmus obliquus contains both diadenosine 5',5'''-P1,P4-tetraphosphate (asymmetrical) pyrophosphohyrolase and phosphorylase activities (1994), Biochem. J., 300, 183-189.
[Guranowski 1987] Guranowski, A.; Biryukov, A.; Tarussova, N.B.; Khomutov, R.M.; Jakubowski, H. Phosphonate analogues of diadenosine 5,5-P1,P4-tetraphosphate as substrates or inhibitors of procaryotic and eucaryotic enzymes degrading dinucleoside tetraphosphates (1987), Biochemistry, 26, 3425-3429.
[Guranowski 1985] Guranowski, A.; Blanquet, S. Phosphorolytic cleavage of diadenosine 5,5-P1,P4-tetraphosphate. Properties of homogeneous diadenosine 5,5-P1,P4-tetraphosphate alpha, beta-phosphorylase from Saccharomyces cerevisiae (1985), J. Biol. Chem., 260, 3542-3547.
[Brevet 1987] Brevet, A.; Coste, H.; Fromant, M.; Plateau, P.; Blanquet, S. Yeast diadenosine 5,5-P1,P4-tetraphosphate alpha,beta-phosphorylase behaves as a dinucleoside tetraphosphate synthetase (1987), Biochemistry, 26, 4763-4768.
[Avila 1990] Avila, D.M.; Kaushal, V.; Barnes, L.D. Immunoaffinity chromatography of diadenosine 5,5-P1,P4-tetraphosphate phosphorylase from Saccharomyces cerevisiae (1990), Biotechnol. Appl. Biochem., 12, 276-283.
[Guranowski 1986] Guranowski, A.; Blanquet, S. Diadenosine 5,5-P1, P4-tetraphosphate alpha, beta-phosphorylase from yeast supports nucleoside diphosphate-phosphate exchange (1986), J. Biol. Chem., 261, 5943-5946.
[Booth 1995] Booth, J.W.; Guidotti, G. An alleged yeast polyphosphate kinase is actually diadenosine-5', 5"'-P1,P4-tetraphosphate alpha,beta-phosphorylase (1995), J. Biol. Chem., 270, 19377-19382.
[Mori 2010] Mori, S.; Shibayama, K.; Wachino, J.; Arakawa, Y. Purification and molecular characterization of a novel diadenosine 5',5'''-P1,P4-tetraphosphate phosphorylase from Mycobacterium tuberculosis H37Rv (2010), Protein Expr. Purif., 69, 99-105.
[Mori 2011] Mori, S.; Shibayama, K.; Wachino, J.; Arakawa, Y. Structural insights into the novel diadenosine 5',5'''-P1,P4-tetraphosphate phosphorylase from Mycobacterium tuberculosis H37Rv (2011), J. Mol. Biol., 410, 93-104.
[Mori 2015] Mori, S.; Kim, H.; Rimbara, E.; Arakawa, Y.; Shibayama, K. Roles of Ala-149 in the catalytic activity of diadenosine tetraphosphate phosphorylase from Mycobacterium tuberculosis H37Rv (2015), Biosci. Biotechnol. Biochem., 79, 236-238.
[Goetz 2017] Goetz, K.H.; Hacker, S.M.; Mayer, D.; Duerig, J.N.; Stenger, S.; Marx, A. Inhibitors of the diadenosine tetraphosphate phosphorylase Rv2613c of Mycobacterium tuberculosis (2017), ACS Chem. Biol., 12, 2682-2689 .